KCNH7 (potassium voltage-gated channel, subfamily H (eag-related), member 7)
Signalling relations curated in SPIKE. Organism: Homo sapiens.

Interacts with: GRB2 [PMID 17474147]